# MYLK3 (myosin light chain kinase 3)

Organism: Homo sapiens
Source: iPTMnet

Substrates (phosphorylation sites) (1):
- MEF2C (myocyte enhancer factor 2C): T80 (SIGNOR); PMID 21556048
